References for The H+, Na+-translocating Pyrophosphatase (M+-PPase) Family (TC 3.A.10)
============================================================

Artukka, E., H.H. Luoto, A.A. Baykov, R. Lahti, and A.M. Malinen. (2018). Role of the potassium/lysine cationic center in catalysis and functional asymmetry in membrane-bound pyrophosphatases. Biochem. J. [Epub: Ahead of Print]
Bäumer, S., S. Lentes, G. Gottschalk, and U. Deppenmeier. (2002). Identification and analysis of proton-translocating pyrophosphatases in the methanogenic archaeon Methansarcina mazei. Archaea 1: 1-7.
Baltscheffsky, H. and B. Persson. (2014). On an Early Gene for Membrane-Integral Inorganic Pyrophosphatase in the Genome of an Apparently Pre-LUCA Extremophile, the Archaeon Candidatus Korarchaeum cryptofilum. J. Mol. Evol. 78: 140-147.
Baltscheffsky, M. and H. Baltscheffsky. (1993). Inorganic pyrophosphate and inorganic pyrophosphatases. In: L. Ernster ( ed.), Molecular Mechanisms in Bioenergetics. Amsterdam, The Netherlands: Elsevier Science Publishers B.V., pp. 331-348.
Baltscheffsky, M., A. Schultz, and H. Baltscheffsky. (1999). H+ -PPases: a tightly membrane-bound family. FEBS Lett. 457: 527-533.
Belogurov, G.A., M.V. Turkina, A. Penttinen, S. Huopalahti, A.A. Baykov, and R. Lahti. (2002). H+-pyrophosphatase of Rhodospirillum rubrum. High yield expression in Escherichia coli and identification of the Cys residues responsible for inactivation by mersalyl. J. Biol. Chem. 277: 22209-22214.
Charles, H., S. Balmand, A. Lamelas, L. Cottret, V. Pérez-Brocal, B. Burdin, A. Latorre, G. Febvay, S. Colella, F. Calevro, and Y. Rahbé. (2011). A genomic reappraisal of symbiotic function in the aphid/Buchnera symbiosis: reduced transporter sets and variable membrane organisations. PLoS One 6: e29096.
Chen, Y.W., C.H. Lee, Y.T. Huang, Y.J. Pan, S.M. Lin, Y.Y. Lo, C.H. Lee, L.K. Huang, Y.F. Huang, Y.D. Hsu, and R.L. Pan. (2014). Functional and fluorescence analyses of tryptophan residues in H+-pyrophosphatase of Clostridium tetani. J. Bioenerg. Biomembr. 46: 127-134.
Cosse, M. and T. Seidel. (2021). Plant Proton Pumps and Cytosolic pH-Homeostasis. Front Plant Sci 12: 672873.
Drozdowicz, Y.M., J.C. Kissinger, and P.A. Rea. (2000). AVP2, a sequence-divergent, K(+)-insensitive H(+)-translocating inorganic pyrophosphatase from Arabidopsis. Plant Physiol. 123: 353-62.
Drozdowicz, Y.M., M. Shaw, M. Nishi, B. Striepen, H.A. Liwinski, D.S. Roos, and P.A. Rea. (2003). Isolation and characterization of TgVP1, a type I vacuolar H+-translocating pyrophosphatase from Toxoplasma gondii. The dynamics of its subcellular localization and the cellular effects of a diphosphonate inhibitor. J. Biol. Chem. 278: 1075-1085.
Drozdowicz, Y.M., Y.-P. Lu, V. Patel, S. Fitz-Gibbon, J.H. Miller, and P.A. Rea. (1999). A thermostable vacuolar-type membrane pyrophosphatase from the archaeon Pyrobaculum aerophilum: implication for the origins of pyrophosphate-energized pumps. FEBS Lett. 460: 505-512.
Folgueira, I., J. Lamas, R.A. Sueiro, and J.M. Leiro. (2021). Molecular characterization and transcriptional regulation of two types of H-pyrophosphatases in the scuticociliate parasite Philasterides dicentrarchi. Sci Rep 11: 8519.
Gaxiola, R.A., J. Li, S. Undurraga, L.M. Dang, G.J. Allen, S.L. Alper, and G.R. Fink. (2001). Drought- and salt-tolerant plants result from overexpression of the AVP1 H+-pump. Proc. Natl. Acad. Sci. USA 98: 11444-11449.
Hernández, A., R. Herrera-Palau, J.M. Madroñal, T. Albi, G. López-Lluch, J.R. Perez-Castiñeira, P. Navas, F. Valverde, and A. Serrano. (2016). Vacuolar H+-Pyrophosphatase AVP1 is Involved in Amine Fungicide Tolerance in Arabidopsis thaliana and Provides Tridemorph Resistance in Yeast. Front Plant Sci 7: 85.
Hirono, M., Y. Nakanishi, and M. Maeshima. (2007). Identification of amino acid residues participating in the energy coupling and proton transport of Streptomyces coelicolor A3(2) H+-pyrophosphatase. Biochim. Biophys. Acta. 1767: 1401-1411.
Hsu, S.H., Y.Y. Lo, T.H. Liu, Y.J. Pan, Y.T. Huang, Y.J. Sun, C.C. Hung, F.G. Tseng, C.W. Yang, and R.L. Pan. (2015). Substrate-induced changes in domain interaction of vacuolar H⁺-pyrophosphatase. J. Biol. Chem. 290: 1197-1209.
Huang YT., Liu TH., Lin SM., Chen YW., Pan YJ., Lee CH., Sun YJ., Tseng FG. and Pan RL. (2013). Squeezing at entrance of proton transport pathway in proton-translocating pyrophosphatase upon substrate binding. J Biol Chem. 288(27):19312-20.
Kajander T., Kellosalo J. and Goldman A. (2013). Inorganic pyrophosphatases: one substrate, three mechanisms. FEBS Lett. 587(13):1863-9.
Kellosalo, J., T. Kajander, K. Kogan, K. Pokharel, and A. Goldman. (2012). The structure and catalytic cycle of a sodium-pumping pyrophosphatase. Science 337: 473-476.
Kim, E.J., R.G. Zhen, and P.A. Rea. (1994). Heterologous expression of plant vacuolar pyrophosphatase in yeast demonstrates sufficiency of the substrate-binding subunit for proton transport. Proc. Natl. Acad. Sci. USA 91: 6128-6132.
Li, J., H. Yang, W.A. Peer, G. Richter, J. Blakeslee, A. Bandyopadhyay, B. Titapiwantakun, S. Undurraga, M. Khodakovskaya, E.L. Richards, B. Krizek, A.S. Murphy, S. Gilroy, and R. Gaxiola. (2005). Arabidopsis H+-PPase AVP1 regulates auxin-mediated organ development. Science 310: 121-125.
Lin, S.M., J.Y. Tsai, C.D. Hsiao, Y.T. Huang, C.L. Chiu, M.H. Liu, J.Y. Tung, T.H. Liu, R.L. Pan, and Y.J. Sun. (2012). Crystal structure of a membrane-embedded H+-translocating pyrophosphatase. Nature 484: 399-403.
Liu, T.H., S.H. Hsu, Y.T. Huang, S.M. Lin, T.W. Huang, T.H. Chuang, S.K. Fan, C.C. Fu, F.G. Tseng, and R.L. Pan. (2009). The proximity between C-termini of dimeric vacuolar H+-pyrophosphatase determined using atomic force microscopy and a gold nanoparticle technique. FEBS J. 276: 4381-4394.
Luoto, H.H., A.A. Baykov, R. Lahti, and A.M. Malinen. (2013). Membrane-integral pyrophosphatase subfamily capable of translocating both Na+ and H+. Proc. Natl. Acad. Sci. USA 110: 1255-1260.
Luoto, H.H., E. Nordbo, A.A. Baykov, R. Lahti, and A.M. Malinen. (2013). Membrane Na+-pyrophosphatases can transport protons at low sodium concentrations. J. Biol. Chem. 288: 35489-35499.
Luoto, H.H., E. Nordbo, A.M. Malinen, A.A. Baykov, and R. Lahti. (2015). Evolutionarily divergent, Na+-regulated H+-transporting membrane-bound pyrophosphatases. Biochem. J. 467: 281-291.
Luoto, H.H., G.A. Belogurov, A.A. Baykov, R. Lahti, and A.M. Malinen. (2011). Na+-translocating membrane pyrophosphatases are widespread in the microbial world and evolutionarily precede H+-translocating pyrophosphatases. J. Biol. Chem. 286: 21633-21642.
Malinen, A.M., G.A. Belogurov, A.A. Baykov, and R. Lahti. (2007). Na+-pyrophosphatase: a novel primary sodium pump. Biochemistry 46: 8872-8878.
Meng, X., Z. Xu, and R. Song. (2011). Molecular cloning and characterization of a vacuolar H+₋pyrophosphatase from Dunaliella viridis. Mol Biol Rep 38: 3375-3382.
Mimura, H., Y. Nakanishi, and M. Maeshima. (2005). Oligomerization of H+-pyrophosphatase and its structural and functional consequences. Biochim. Biophys. Acta. 1708: 393-403.
Mimura, H., Y. Nakanishi, M. Hirono, and M. Maeshima. (2004). Membrane topology of the H+-pyrophosphatase of Streptomyces coelicolor determined by cysteine-scanning mutagenesis. J. Biol. Chem. 279: 35106-35112.
Pan YJ., Lee CH., Hsu SH., Huang YT., Lee CH., Liu TH., Chen YW., Lin SM. and Pan RL. (2011). The transmembrane domain 6 of vacuolar H(+)-pyrophosphatase mediates protein targeting and proton transport. Biochim Biophys Acta. 1807(1):59-67.
Rea, P.A. and R.J. Poole. (1993). Vacuolar H+-translocating pyrophosphatase. Ann. Rev. Plant Physiol. Plant Mol. Biol. 44: 157-180.
Ruiz, F.A., N. Marchesini, M. Seufferheld, Govindjee, and R. Docampo. (2001). The polyphosphate bodies of Chlamydomonas reinhardtii possess a proton-pumping pyrophosphatase and are similar to acidocalcisomes. J. Biol. Chem. 276: 46196-46203.
Schöcke, L. and B. Schink. (1998). Membrane-bound proton-translocating pyrophosphatase of Synthrophus gentianae,a syntrophically benzoate-degrading fermenting bacterium. Eur. J. Biochem. 256: 589-594.
Scholz-Starke, J., C. Primo, J. Yang, R. Kandel, R.A. Gaxiola, and K.D. Hirschi. (2019). The flip side of the type I proton-pumping pyrophosphatase (AVP1): Using a transmembrane H gradient to synthesize pyrophosphate. J. Biol. Chem. 294: 1290-1299.
Segami, S., M. Asaoka, S. Kinoshita, M. Fukuda, Y. Nakanishi, and M. Maeshima. (2018). Biochemical, Structural and Physiological Characteristics of Vacuolar H+-Pyrophosphatase. Plant Cell Physiol. 59: 1300-1308.
Wang, C.S., Q.T. Jiang, J. Ma, X.Y. Wang, J.R. Wang, G.Y. Chen, P.F. Qi, Y.Y. Peng, X.J. Lan, Y.L. Zheng, and Y.M. Wei. (2016). Characterization and expression analyses of the H⁺-pyrophosphatase gene in rye. J Genet 95: 565-572.
Wunderlich, J. (2022). Updated List of Transport Proteins in. Front Cell Infect Microbiol 12: 926541.
Yue, G., Z. Sui, Q. Gao, and J. Zhang. (2008). Molecular cloning and characterization of a novel H+-translocating pyrophosphatase gene in Zea mays. DNA Seq 19: 79-86.
Zhang, J., J. Li, X. Wang, and J. Chen. (2011). OVP1, a vacuolar H+-translocating inorganic pyrophosphatase (V-PPase), overexpression improved rice cold tolerance. Plant Physiol. Biochem 49: 33-38.
Zhen, R.-G., E.J. Kim, and P.A. Rea. (1997b). The molecular and biochemical basis of pyrophosphate-energized proton translocation at the vacuolar membrane. Adv. Bot. Res. 25: 297-337.
Zhen, R.G., E.J. Kim, and P.A. Rea. (1997). Acidic residues necessary for pyrophosphate-energized pumping and inhibition of the vacuolar H+-pyrophosphatase by N,N'-dicyclohexylcarbodiimide. J. Biol. Chem. 272: 22340-22348.
Zhu, S., L. Chen, Z. Zhang, G. Chen, and N. Hu. (2024). BnVP1, a novel vacuolar H+ pyrophosphatase gene from Boehmeria nivea confers cadmium tolerance in transgenic Arabidopsis. PLoS One 19: e0308541.